Text mining of the figure suggests these Homo sapiens genes: PRKAG3, PRKAA1, PODN, PRKAB2, PRKAG2, PRKAA2, PRKAG1, PRKAB1

Caption: The scheme depicted in (A) corresponds to the model proposed in the accompanying paper by . It posits that under conditions of energy depletion, DG helps to localize MRLC (myosin regulatory light chain) and thus makes it available for phosphorylation by AMPK. The alternative model shown in (B) suggests that AMPK acts to localize DG, which in turn organizes perlecan in the extracellular matrix, which then sends a polarizing message back into the cell interior that may facilitate MRLC phosphorylation by AMPK. This model is similar in many respects to the relationship that has been observed between Rac1 signaling, extracellular matrix components and epithelial polarity ().
Paper: Dystroglycan and AMP Kinase: Polarity’s Protectors when the Power Goes Out. Li Zhang, et al. Dev Cell. ;16(1):1-2. PMC2997531, F1
Pathway figure: Dystroglycan and AMP Kinase: Polarity’s Protectors when the Power Goes Out
